Pathway figure: Schematic of opportunities for host-directed therapies modulating eicosanoid balance
Paper: Host-Directed Therapies for Tuberculosis. David M. Tobin. Cold Spring Harb Perspect Med. 2015 Oct;5(10):a021196. PMC4588138, F1
Text mining of the figure suggests these Homo sapiens genes: MT-CO1, LTA4H, TNF

Caption: Schematic of opportunities for host-directed therapies modulating eicosanoid balance. Clinically approved drugs that modulate eicosanoid production and that have been tested in animal models of mycobacterial infection are shown in boxes. Some drugs, such as aspirin, may act at multiple points in the eicosanoid pathway, whereas others, such as zileuton, may result in shunting effects. Bottom panel depicts human genotypes associated in a Vietnamese cohort with increased or decreased production of LTA4H and differential responsiveness to dexamethasone adjunctive therapy as well as a mouse model of disease in IL-1 pathway-deficient mice or animals with elevated type I interferons.
